Organism: Leptospira borgpetersenii serovar Hardjo-bovis (strain L550)

Sub-pathway: 5-aminolevulinate from L-glutamyl-tRNA(Glu)
Step 2 of 2: Glutamate-1-semialdehyde 2,1-aminomutase, gene hemL (LBL_4011), UniProt Q04X52, EC 5.4.3.8
  (S)-4-amino-5-oxopentanoate = 5-aminolevulinate [RHEA:14265]
  Cofactors: pyridoxal 5'-phosphate
  Location: Cytoplasm
  Evidence for the pathway: by sequence model

Pathway: protoporphyrin-IX biosynthesis (porphyrin-containing compound metabolism) in Leptospira borgpetersenii serovar Hardjo-bovis (strain L550).
